Automatic matches of the figure's words to Homo sapiens gene names (unchecked): ATP8A2, PRKAA1, PRKAA2, PRKAB1, PRKAB2, PRKAG1, PRKAG2, PRKAG3, SELPLG

Caption: Scheme of cell behavior during ketogenic diet; (a) normal cell feeding with KD, lower level of glucose prevents glycolysis pathway, increases ketone body level as a result of fatty acid oxidation, thus enhancing level of acetyl-CoA in mitochondria to compensate for the ATP needing (b) cancer cell feeding with KD, and abolishes glycolysis. Additionally, the mitochondria are dysfunctional so the cell cannot produce ATP; thus, KD prevents cancer cell proliferation.
Paper: Ketogenic Diet in Cancer Prevention and Therapy: Molecular Targets and Therapeutic Opportunities. Wamidh H. Talib, et al. Curr Issues Mol Biol. 2021 Sep;43(2):558-589. PMC8928964, F1
Pathway figure: Ketogenic Diet in Cancer Prevention and Therapy: Molecular Targets and Therapeutic Opportunities
